DsrC-trisulfides (cpd36215) in ModelSEED biochemistry

formula C6H9N2O2R3S3, charge 1; SMILES *[NH2+][C@H]1CSSSC[C@@H](C(*)=O)N*C1=O

Synonyms: a [DsrC]-trisulfide

MetaCyc DsrC-trisulfides

Formed in:
- H2S + 2 ETR-Quinones + DsrC-L-Cysteine <=> 2 ETR-Quinols + DsrC-trisulfides (rxn40961, EC 1.8.5.M1)
- Acceptor + DsrC-persulfides <=> Donor-H2 + DsrC-trisulfides (rxn57445)
Consumed in:
- 3 H2O + Acceptor + DsrC-trisulfides <=> 2 H+ + Sulfite + Donor-H2 + DsrC-L-Cysteine (rxn47581)
- 3 H2O + NAD + DsrC-trisulfides <=> NADH + H+ + Sulfite + DsrC-L-Cysteine (rxn60516)